# 3-octaprenyl-4-hydroxybenzoate carboxy-lyase
KEGG reaction R04986

## Equation
3-Octaprenyl-4-hydroxybenzoate <=> 2-Octaprenylphenol + CO2

## Compounds
CO2 (C00011, CO2)
3-Octaprenyl-4-hydroxybenzoate (C05809, C47H70O3)
2-Octaprenylphenol (C05810, C46H70O)

## Substrate-product pairs
3-Octaprenyl-4-hydroxybenzoate / 2-Octaprenylphenol (RC00391)

## Enzymes
4-hydroxy-3-polyprenylbenzoate decarboxylase (EC 4.1.1.98)

## Orthologs
4-hydroxy-3-polyprenylbenzoate decarboxylase (ubiD, K03182): E. coli ubiD
flavin prenyltransferase (ubiX, bsdB, K03186): budding yeast PAD1; E. coli ubiX

## Cross-references
RHEA: 27781
